Operon: nfeF
Species: Escherichia coli K-12 MG1655
Database: RegulonDB 14.5
Location: 3215727-3216491, reverse strand
Promoter sequences: the transcription start is the capital letter

Genes in order:
1. nfeF (b3070): NADPH-dependent Fe(3+)-chelate reductase

Transcription units:
- nfeF, from promoter yqjHp (sigma70), start -47 from nfeF, sequence tagacatatcagttctacaaatcgcttgcatttatcatgattaacaatcattatcatttgCgagttttatttagatatatc; repressed by NfeR, [2Fe-2S] cluster. Weak evidence, PMID 11812853, 34220787, 21097627, 17921503, 12644489, 31964733.
